# TunR2 regulon

Organism: Desulfovibrio vulgaris Hildenborough
Source: RegPrecise 3
Regulator type: Transcription factor
Regulation mode: activator
Size: 2 genes in 2 operons
Method: comparative genomics reconstruction; positions are relative to the first gene's start codon

Regulated operons:
Operon DVU0770
  Site: CTGACACGATACATGATATTTTCGTGCCTC at -50 (score 5.7)
  DVU0770: TSUP family transporter
Operon tunR2
  Site: GAGGCACGAAAATATCATGTATCGTGTCAG at -134 (score 5.7)
  tunR2 (DVU0771): Putative transcriptional regulator of molybdate/tungsten homeostasis, TunR family

Biological process: Molybdenum homeostasis; Metabolite transport
Regulator family: TunR
Regulator locus tag: DVU0771
Regulog: TunR2 - Desulfovibrionales
